cyclin G1
KEGG ortholog K10145
Symbol: CCNG1

## Pathways
p53 signaling pathway (map04115)
MicroRNAs in cancer (map05206)

## Genes in model organisms
Homo sapiens (human): CCNG1
Mus musculus (house mouse): Ccng1
Rattus norvegicus (rat): Ccng1
Danio rerio (zebrafish): ccng1

## References
Chen X. Cyclin G: a regulator of the p53-Mdm2 network. Dev Cell 2:518-9 (2002) doi:10.1016/S1534-5807(02)00182-X
Horne MC et al. Cyclin G1 and cyclin G2 comprise a new family of cyclins with contrasting tissue-specific and cell cycle-regulated expression. J Biol Chem 271:6050-61 (1996) PMID:8626390
